Reaction: Reduced electron-transferring flavoprotein (MNXM162270) + a ubiquinone (MNXM731777) = Electron-transferring flavoprotein (MNXM2228) + Ubiquinol (MNXM90307)
Not balanced or not checked.

The same reaction in each source database:
- KEGG: Reduced electron-transferring flavoprotein + Ubiquinone <=> Electron-transferring flavoprotein + Ubiquinol

Names: electron-transferring-flavoprotein:ubiquinone oxidoreductase; electron-transferring-flavoprotein dehydrogenase
EC numbers: 1.5.5.1 (electron-transferring-flavoprotein dehydrogenase)
Source identifiers: KEGG R04433
MetaNetX MNXR143536
